Pathway figure: Common mediators of fibrosis
Paper: Therapeutic Potential and Mechanisms of Rosmarinic Acid and the Extracts of Lamiaceae Plants for the Treatment of Fibrosis of Various Organs. Yong Chool Boo, et al. Antioxidants (Basel). 2024 Feb;13(2). PMC10886237, F2
Text mining of the figure suggests these Homo sapiens genes: SMAD1, SMAD4, SMAD5, SMAD6, SMAD7, SMAD9, SMAD2, SMAD3, AKT1, AKT2, AKT3, PIK3CA, PIK3CB, PIK3CD, PIK3CG, PIK3R3, PIK3R4, PIK3R5, PIK3R6, PIK3R1, PIK3R2, MAPK1, MAPK3, MAPK11, MAPK12, MAPK13, MAPK14, MAPK8, MAPK9, MAPK10, DKK1, WNT1, WNT2, WNT2B, WNT3, WNT3A, WNT4, WNT6, WNT7A, WNT7B, WNT8A, WNT8B, WNT9A, WNT9B, WNT10A, WNT10B, WNT11, WNT16, WNT5A, WNT5B, CCN2, PLCG1, PLCG2, PRRT2, PRKCA, PRKCB, PRKCD, PRKCE, PRKCG, PRKCH, PRKCI, PRKCQ, PRKCZ, PRKD3, SOAT1, STAT1, STAT2, STAT3, STAT4, STAT6, STAT5A, STAT5B, JAK1, JAK2, JAK3, TYK2, PDGFA, PDGFB, PDGFC, PDGFD, NR5A1, HSP90B2P

Caption: Common mediators of fibrosis. Surgery, ischemia, pressure, drugs, chemicals, heavy metals, allergens, diets, radiation, transplantation, etc. stimulate the production of intracellular reactive oxygen species (ROS) and cause oxidative damage, structural deformation, and functional abnormalities in various organs. These stresses stimulate the expression of transforming growth factor beta (TGF-β), platelet-derived growth factor (PDGF), Wnt, heat shock proteins (HSPs), etc. The canonical TGF-β signaling pathway is mediated by the small mothers against decapentaplegic (SMAD) and induces the expression of the target genes. As a result, the expression of connective tissue growth factor (CTGF) is induced and the signaling pathway that it mediates is activated. Additionally, the noncanonical TGF-β signaling pathway activates the Wnt signaling pathway by suppressing Dickkopf-1 (DKK1) through an extracellular signal-regulated kinase (ERK)-dependent mechanism. The activation of the canonical Wnt signaling pathway activates β-catenin and induces the expression of the target genes. The TGF-β, CTGF, and Wnt signaling pathways cooperatively induce cell activation, epithelial–mesenchymal transition (EMT), and the expression of fibrogenic genes, such as alpha-smooth muscle actin (α-SMA) and collagens to promote fibrogenesis. Sharp red arrows (→) indicate stimulation, and blunt blue arrows (⊥) indicate suppression
